Ergosterol biosynthesis pathway of AaNEFU1 and the changes in DEGs
Comparison and Analysis of Resistance Differences in Alternaria alternata from Fungicides with Three Different Mechanisms. Qian Bai, et al. J Fungi (Basel). 2025 Apr;11(4). PMC12028721, F8

Ergosterol biosynthesis pathway of AaNEFU1 and the changes in DEGs. The direction of the arrows indicates the ergosterol synthesis direction. The heatmaps shown beside arrows denote the expression of the relevant DEGs in the different fungicide treatments, with the color related to the level of gene expression. The asterisk (*) indicates the key genes for the pathway. Double asterisks (**) indicate statistically significant differences in gene expression (p < 0.01)

Candidate Homo sapiens genes, from OCR of the figure and alias matching: ZMYND10, DHCR24, KCNK1, KCNH2, CUZD1, CYP51A1, PSMB6, YY1, DLL1, NFKB1, EBNA1BP2
